sn-2 acyl-lipid omega-3 desaturase (ferredoxin)
Rhea reaction RHEA:46412

Enzyme classification: EC 1.14.19.35, sn-2 acyl-lipid omega-3 desaturase (ferredoxin)
Equation: a (7Z,10Z)-hexadecadienoyl-containing glycerolipid + 2 reduced [2Fe-2S]-[ferredoxin] + O2 + 2 H(+) = a (7Z,10Z,13Z)-hexadecatrienoyl-containing glycerolipid + 2 oxidized [2Fe-2S]-[ferredoxin] + 2 H2O
Left side:
- a (7Z,10Z)-hexadecadienoyl-containing glycerolipid [(7Z,10Z)-hexadecadienoyl-containing glycerolipid]: CHEBI:88268; formula C16H27OR, charge 0; SMILES *C(=O)CCCCC/C=C\C/C=C\CCCCC
- O2 [dioxygen]: CHEBI:15379; formula O2, charge 0; SMILES O=O
- 2 x reduced [2Fe-2S]-[ferredoxin]: GENERIC:10001; reactive part [2Fe-2S](1+) (CHEBI:33738)
- 2 x H(+) [hydron]: CHEBI:15378; formula H, charge 1; SMILES [H+]
Right side:
- a (7Z,10Z,13Z)-hexadecatrienoyl-containing glycerolipid [(7Z,10Z,13Z)-hexadecatrienoyl-containing glycerolipid]: CHEBI:88269; formula C16H25OR, charge 0; SMILES *C(=O)CCCCC/C=C\C/C=C\C/C=C\CC
- 2 x oxidized [2Fe-2S]-[ferredoxin]: GENERIC:10000; reactive part [2Fe-2S](2+) (CHEBI:33737)
- 2 x H2O [water]: CHEBI:15377; formula H2O, charge 0; SMILES O
Reaction SMILES (left to right): *C(=O)CCCCC/C=C\C/C=C\CCCCC.S1[Fe]S[Fe+]1.S1[Fe]S[Fe+]1.O=O.[H+].[H+]>>*C(=O)CCCCC/C=C\C/C=C\C/C=C\CC.S1[Fe+]S[Fe+]1.S1[Fe+]S[Fe+]1.[H]O[H].[H]O[H]
Status: approved, chemically balanced.
Gene Ontology function: GO:0102993 sn-2 acyl-lipid omega-3 desaturase (ferredoxin) activity
Cross-references: MetaCyc RXN-16049

Enzymes curated in Swiss-Prot (3 proteins, 2 organisms):
- Arabidopsis thaliana (Mouse-ear cress): FAD7, sn-2 acyl-lipid omega-3 desaturase (ferredoxin), chloroplastic (P46310; experimental; PMID:8226956); FAD8, Temperature-sensitive sn-2 acyl-lipid omega-3 desaturase (ferredoxin), chloroplastic (P48622; experimental; PMID:12232435)
- Helianthus annuus (Common sunflower): FAD7, sn-2 acyl-lipid omega-3 desaturase (ferredoxin), chloroplastic (Q56VS4; curator inference)

Literature: PMID:8226956, PMID:17064923, PMID:12232435
